MNXR158850: Alpha-1, 6-Mannosyl-Glycoprotein 4-Beta-N-Acetylglucosaminyltransferase

Reaction: (GlcNAc)6 (Man)3 (Asn)1 (MNXM1092268) + UDP-N-acetyl-alpha-D-glucosamine (MNXM1104529) = (GlcNAc)7 (Man)3 (Asn)1 (MNXM1092269) + UDP (MNXM1102128)
Not balanced or not checked.
Compounds:
- (GlcNAc)6 (Man)3 (Asn)1 (MNXM1092268; biggM:M01869)
- UDP-N-acetyl-alpha-D-glucosamine (MNXM1104529; chebi:57705), C17H25N3O17P2, charge -2, SMILES CC(=O)N[C@H]1[C@@H](OP(=O)([O-])OP(=O)([O-])OC[C@H]2O[C@@H](N3C=CC(=O)NC3=O)[C@H](O)[C@@H]2O)O[C@H](CO)[C@@H](O)[C@@H]1O
- (GlcNAc)7 (Man)3 (Asn)1 (MNXM1092269; biggM:M01870)
- UDP (MNXM1102128; chebi:58223), C9H11N2O12P2, charge -3, SMILES O=C1C=CN([C@@H]2O[C@H](COP(=O)([O-])OP(=O)([O-])[O-])[C@@H](O)[C@H]2O)C(=O)N1

The same reaction in each source database:
- BiGG HMR_7329 (Alpha-1, 6-Mannosyl-Glycoprotein 4-Beta-N-Acetylglucosaminyltransferase): H+ + UDP C9H11N2O12P2 + (GlcNAc)7 (Man)3 (Asn)1 = UDP-N-acetyl-D-glucosamine + (GlcNAc)6 (Man)3 (Asn)1
